Pathway figure: Activation of signaling pathways (selected) in MM cells in the BM microenvironment
Paper: Signaling Pathway Mediating Myeloma Cell Growth and Survival. Teru Hideshima, et al. Cancers (Basel). 2021 Jan;13(2):216. PMC7827005, F1
Text mining of the figure suggests these Homo sapiens genes: IGF1, JAK2, MTOR, BAD, STAT3, RELB, MYC, DKK1, WNT3A, PDC
Text mining of the figure suggests these Mus musculus genes: ras, Jak2, Mtor, Bad, Stat3, Relb, Myc, Dkk1, Wnt3a, Pdc
